3,4-Dihydroxybenzoate + NADPH + Bromide + Oxygen + 2 H+ <=> 3-Bromo-4,5-dihydroxybenzoate + NADP+ + 2 H2O
KEGG reaction R12019

## Equation
3,4-Dihydroxybenzoate + NADPH + Bromide + Oxygen + 2 H+ <=> 3-Bromo-4,5-dihydroxybenzoate + NADP+ + 2 H2O

## Compounds
- H2O (C00001, H2O)
- NADPH (C00005, C21H30N7O17P3)
- NADP+ (C00006, C21H29N7O17P3)
- Oxygen (C00007, O2)
- H+ (C00080, H)
- 3,4-Dihydroxybenzoate (C00230, C7H6O4)
- Bromide (C01324, Br)
- 3-Bromo-4,5-dihydroxybenzoate (C21853, C7H5BrO4)

## Substrate-product pairs
- 3,4-Dihydroxybenzoate / 3-Bromo-4,5-dihydroxybenzoate (RC00949)

## Enzymes
- 4-hydroxybenzoate brominase (decarboxylating) (EC 1.14.19.55)

## Comment
- the first step of two-step reaction (see R12018, R12019+R12020)

## Cross-references
- RHEA: 56375
